superpathway of pyrimidine ribonucleosides salvage

Organism: Escherichia coli K-12 MG1655
Source: EcoCyc 27.1

Reaction steps:
[pyrimidine ribonucleosides salvage II]
1. H+ + H2O + cytidine => uridine + ammonium (EC 3.5.4.5; CYTIDEAM2-RXN)
   enzyme: cytidine deaminase, encoded by cdd (b2143); cofactors: Zn2+; inhibited by pyrimidin-2-one-ribonucleoside (competitive), 5-fluoropyrimidin-2-one-ribonucleoside (competitive), 5-(chloromercuri)cytidine, 5-mercuriocytidine, mersalyl acid; Km cytidine 220 µM; evidence: experimental, PMID 6386818, 6386817, 4202859, 3910086, 2651432, 2692708, 1567863, 8204580, 7703234, 8547277, 9477944, 9718310, 10493793, 10933791, 11560484, 11900535. Note: The enzyme was first detected in E. coli strain 15 [PMID 15421968] and characterized from E. coli B [PMID 4944311, 4944312, 1090298, 6758781, 6386817]. The sequences of the E. coli K-12 and B REL606 enzymes are 100% identical.
2. uridine + H2O => D-ribofuranose + uracil (EC 3.2.2.3; URIDINE-NUCLEOSIDASE-RXN)
   enzyme: uridine nucleosidase, encoded by rihA (b0651); Km uridine 83 µM; kcat uridine 13.9 /s; evidence: experimental, PMID 16411753, 11027694
   enzyme: uridine nucleosidase, encoded by rihC (b0030); evidence: experimental, PMID 11027694, 16027052
   enzyme: uridine nucleosidase, encoded by rihB (b2162); cofactors: Ca2+; Km uridine 142 µM; evidence: experimental, PMID 11027694, 15130467, 14993681
[pyrimidine nucleobases salvage I]
3. 5-phospho-α-D-ribose 1-diphosphate + uracil => diphosphate + UMP (EC 2.4.2.9; URACIL-PRIBOSYLTRANS-RXN)
   enzyme: uracil phosphoribosyltransferase, encoded by upp (b2498); cofactors: Mg2+; activated by GTP, ppGpp; inhibited by 5-fluorouracil (competitive), a uridine nucleotide; Km 5-phospho-α-D-ribose 1-diphosphate 73 µM, uracil 0.63 µM, uracil 7 µM, 5-phospho-α-D-ribose 1-diphosphate 300 µM; evidence: experimental, PMID 3513846, 8856065. Note: GTP lowered the Km and increased the Vmax for PRPP in a pH-dependent manner, but did not affect the Km for uracil [PMID 3513846]. However, [PMID 8856065] found that GTP lowered the Km for PRPP, but the Vmax was not affected.
[pyrimidine ribonucleosides salvage I]
4. uridine + ATP => H+ + UMP + ADP (EC 2.7.1.48; URIDINEKIN-RXN)
   enzyme: uridine kinase, encoded by udk (b2066); evidence: experimental, PMID 21137. Note: Activity with ATP is about 10% of that with GTP [PMID 21137].
   follows step 1
5. cytidine + ATP => CMP + ADP + H+ (EC 2.7.1.48, 2.7.1.213; CYTIKIN-RXN)
   enzyme: cytidine kinase, encoded by udk (b2066); evidence: experimental, PMID 21137. Note: Activity with ATP is about 10% of that with GTP [PMID 21137].
[UTP and CTP de novo biosynthesis]
6. ATP + UMP => ADP + UDP (EC 2.7.4.22, 2.7.4.14; RXN-12002)
   enzyme: UMP kinase, encoded by pyrH (b0171); activated by GTP (allosteric); inhibited by UTP (competitive); Km UMP 50 µM, ATP 120 µM; evidence: experimental, PMID 7711027, 9457846, 15857829, 18945668, 19071117. Note: Enzymatic activity in the reverse direction is low in vitro (3 U/mg vs. 155 U/mg in the forward direction) [PMID 7711027].
7. UDP + ATP => UTP + ADP (EC 2.7.4.6; UDPKIN-RXN)
   enzyme: UDP kinase, encoded by ndk (b2518); evidence: experimental, PMID 214126
   enzyme: UDP kinase, encoded by adk (b0474); inhibited by AMP; evidence: experimental, PMID 8650159
8. ATP + UTP + L-glutamine + H2O => 2 H+ + ADP + phosphate + CTP + L-glutamate (EC 6.3.4.2; CTPSYN-RXN)
   enzyme: CTP synthetase, encoded by pyrG (b2780); cofactors: Mg2+; activated by GTP (allosteric); inhibited by L-glutamate-5-semialdehyde (mixed), 2-thiouridine 5'-triphosphate (competitive), CTP (competitive), NADPH, gemcitabine 5'-triphosphate (competitive), GTP (allosteric), NADH, thiourea dioxide (irreversible), L-glutamate-5-semialdehyde; Km ammonia 2000 µM, L-glutamine 300 µM, L-glutamine 320 µM, ammonia 2080 µM, L-glutamine 240 µM, ammonia 1700 µM, ammonia 2150 µM, ammonia 27000 µM, L-glutamine 354 µM, ATP 116 µM, UTP 71 µM, L-glutamine 170 µM; kcat ammonia 13 /s, L-glutamine 6.6 /s, ammonia 9.4 /s, L-glutamine 5.4 /s, ammonia 7.8 /s, ammonia 9.5 /s, UTP 5.1 /s, ATP 12.8 /s, L-glutamine 6.1 /s, UTP 5 /s, UTP 13.7 /s; evidence: experimental, PMID 2933396, 2532543, 6751817, 3514618, 3298209, 1303749, 7779798, 11336655, 12383057, 12752439, 15158730, 15511226, 16216072, 16427816, 18003612, 25030911, 8385490, 27571563, 27643605, 29501573. Note: Early assays of the enzymatic activity (e.g. [PMID 13367044, 13692169, 4862983, 5256410, 5411547, 4940761, 4940762, 4550559, 4550560, 6349684]) were performed with enzyme purified from E. coli B.  Kinetic parameters of the enzyme differ depending on the presence or absence of GTP. Parameters measured in the presence of 0.2 mM GTP are shown here [PMID 2532543]. It was later shown that GTP begins to act as an allosteric inhibitor at concentrations above 0.15 mM, inhibiting both glutamine- and ammonia-dependent CTP synthesis, but not the intrinsic glutaminase activity [PMID 15158730]. Kinetic constants, including Hill coefficients and EC/IC50 for CTP and GTP, have been measured using an optimized assay [PMID 27571563].
[CMP phosphorylation]
9. ATP + CMP <=> ADP + CDP (EC 2.7.4.14, 2.7.4.25; RXN-11832)
   enzyme: CMP kinase, encoded by cmk (b0910); cofactors: Mg2+; Km GTP 640 µM, dATP 87 µM, UMP 930 µM, ADP 25 µM, CDP 52 µM, CMP 35 µM, ATP 38 µM; evidence: experimental, PMID 7836281, 8576266, 11827479, 17542990. Note: Both ADP and CDP are slightly inhibitory at concentrations above 0.3 mM [PMID 8576266].
10. CDP + ATP => CTP + ADP (EC 2.7.4.6; CDPKIN-RXN)
   enzyme: CDP kinase, encoded by adk (b0474); evidence: experimental, PMID 8650159
   enzyme: CDP kinase, encoded by ndk (b2518); evidence: experimental, PMID 214126

Genes (11): cdd, rihA, rihC, rihB, upp, udk, pyrH, ndk, adk, pyrG, cmk

Identifier: PWY-7196
Pathway class: Pyrimidine Nucleotides Salvage
Sub-pathways: CMP phosphorylation; UTP and CTP de novo biosynthesis; pyrimidine nucleobases salvage I; pyrimidine ribonucleosides salvage I; pyrimidine ribonucleosides salvage II
Linked pathways: cytidine -> transport
